Compound: 17R,18S-Epoxy-5Z,8Z,11Z,14Z-icosatetraenoic acid
KEGG compound C13843
Also called: (5Z,8Z,11Z,14Z)-(17R,18S)-17,18-Epoxyicosa-5,8,11,14-tetraenoic acid

## Properties
Formula: C20H30O3
Exact mass: 318.2195
Mol weight: 318.45

## Classification
Lipids > FA  Fatty acyls > FA03 Eicosanoids > FA0300 Other Eicosanoids

## Cross-references
PubChem: 854088
ChEBI: 76953
LIPIDMAPS: LMFA03000006
NIKKAJI: J2.786.591G
